Reaction: Unknown (MNXM1104963) = (7-methoxycoumarin-4-yl)acetyl-Arg-Pro-Pro-Gly-Phe-Ser-Ala-Phe-Lys-(2,4-dinitrophenyl) (MNXM165310) + H2O (WATER)
Not balanced or not checked.
Compounds:
- Unknown (MNXM1104963; sabiorkM:7)
- (7-methoxycoumarin-4-yl)acetyl-Arg-Pro-Pro-Gly-Phe-Ser-Ala-Phe-Lys-(2,4-dinitrophenyl) (MNXM165310; sabiorkM:27908)
- H2O (WATER; mnx:WATER), H2O, charge 0, SMILES [H]O[H]

The same reaction in each source database:
- SABIO-RK: H2O + (7-methoxycoumarin-4-yl)acetyl-Arg-Pro-Pro-Gly-Phe-Ser-Ala-Phe-Lys-(2,4-dinitrophenyl) = Unknown

Names: endothelin-converting enzyme 1
EC numbers: 3.4.24.71 (endothelin-converting enzyme 1)
Source identifiers: SABIO-RK 12682
MetaNetX MNXR131441
